Reaction: malonyl-CoA (MNXM1106093) + biochanin A 7-O-beta-D-glucoside (MNXM1371469) + ATP (MNXM3) + H2O (WATER) = diphosphate (MNXM11) + biochanin A 7-O-beta-D-glucoside 6''-O-malonate (MNXM1369210) + H(+) (MNXM1) + CoA (MNXM727276) + AMP (MNXM728294)
Mass and charge balanced.

The same reaction in each source database:
- ModelSEED: H2O + ATP + Malonyl-CoA + Biochanin A-beta-D-glucoside = CoA + PPi + AMP + 2 H+ + Biochanin A 7-O-(6-O-malonyl-beta-D-glucoside)

Names: RXN-4703.c; isoflavone-7-O-beta-glucoside 6''-O-malonyltransferase
EC numbers: 2.3.1.115 (isoflavone-7-O-beta-glucoside 6''-O-malonyltransferase)
Source identifiers: ModelSEED rxn23973
MetaNetX MNXR176827
